polyphyllin I
Homo sapiens, Comparative Toxicogenomics Database, MeSH C556217

Polyphyllin I results in increased expression of protein:
- CCNE1, CDKN1A, FAS, TP53 (PMID 32208876)
- BAX, BECN1 (PMID 31421117)

Polyphyllin I results in decreased expression of protein:
- BIRC5, CCND1 (PMID 26821882)
- CCNA2, CDK2 (PMID 32208876)
- BCL2 (PMID 31421117)

Polyphyllin I results in increased cleavage of protein:
- CASP3, CASP8, CASP9 (PMID 32208876)
- PARP1 (PMID 26821882)

Polyphyllin I results in increased expression of protein modified form:
- CASP3 (PMID 26821882)
- PARP1 (PMID 31421117)

Polyphyllin I results in decreased phosphorylation of protein:
- EIF4EBP1, MTOR (PMID 31421117)

Polyphyllin I results in increased phosphorylation of protein:
- MAPK8, MAPK9 (PMID 31421117)

Polyphyllin I results in decreased expression of mRNA:
- CTNNB1 (PMID 26821882)

Interactions in context:
- 3-methyladenine inhibits the reaction [polyphyllin I results in increased expression of BECN1 protein] (PMID 31421117)
- pyrazolanthrone promotes the reaction [polyphyllin I results in increased expression of BECN1 protein] (PMID 31421117)
- 3-methyladenine inhibits the reaction [polyphyllin I results in increased expression of CASP3 protein modified form] (PMID 31421117)
- pyrazolanthrone inhibits the reaction [polyphyllin I results in increased expression of CASP3 protein modified form] (PMID 31421117)
- polyphyllin I results in decreased expression of and affects the localization of CTNNB1 protein (PMID 26821882)
- pyrazolanthrone inhibits the reaction [polyphyllin I results in increased phosphorylation of MAPK8 protein] (PMID 31421117)
- pyrazolanthrone inhibits the reaction [polyphyllin I results in increased phosphorylation of MAPK9 protein] (PMID 31421117)
- 3-methyladenine inhibits the reaction [polyphyllin I results in increased expression of PARP1 protein modified form] (PMID 31421117)
- pyrazolanthrone inhibits the reaction [polyphyllin I results in increased expression of PARP1 protein modified form] (PMID 31421117)

Effects on cell and tissue processes:
- polyphyllin I results in decreased activation of protein kinase B activity, in Myeloid Cells, Cell Line, Tumor (PMID 31421117)
- polyphyllin I results in increased apoptotic process, in Hep G2 Cells (PMID 32208876)
- polyphyllin I results in decreased cellular metabolic process, in Hep G2 Cells (PMID 32208876)
- [polyphyllin I affects mitotic cell cycle process] which results in decreased G0 to G1 transition, in Hep G2 Cells (PMID 32208876)
- [polyphyllin I affects mitotic cell cycle process] which results in increased G2/M transition of mitotic cell cycle, in Hep G2 Cells (PMID 32208876)
- polyphyllin I affects mitotic cell cycle process, in Hep G2 Cells (PMID 32208876)
- [polyphyllin I affects mitotic cell cycle process] which results in decreased mitotic S phase, in Hep G2 Cells (PMID 32208876)
- polyphyllin I results in increased necrotic cell death, in Hep G2 Cells (PMID 32208876)
- 3-methyladenine inhibits the reaction [polyphyllin I results in increased negative regulation of cell population proliferation], in Myeloid Cells, Cell Line, Tumor (PMID 31421117)
- polyphyllin I results in increased negative regulation of cell population proliferation, in Myeloid Cells, Cell Line, Tumor (PMID 31421117)
- polyphyllin I results in increased negative regulation of cell population proliferation, in Myeloid Cells, Tumor Cells, Cultured (PMID 31421117)
- [pyrazolanthrone co-treated with 3-methyladenine] inhibits the reaction [polyphyllin I results in increased negative regulation of cell population proliferation], in Myeloid Cells, Cell Line, Tumor (PMID 31421117)
- pyrazolanthrone inhibits the reaction [polyphyllin I results in increased negative regulation of cell population proliferation], in Myeloid Cells, Cell Line, Tumor (PMID 31421117)
- 3-methyladenine inhibits the reaction [polyphyllin I results in increased positive regulation of apoptotic process], in Myeloid Cells, Cell Line, Tumor (PMID 31421117)
- polyphyllin I results in increased positive regulation of apoptotic process, in Myeloid Progenitor Cells, Cell Line, Tumor (PMID 26821882)
- polyphyllin I results in increased positive regulation of apoptotic process, in Myeloid Cells, Cell Line, Tumor (PMID 31421117)
- pyrazolanthrone inhibits the reaction [polyphyllin I results in increased positive regulation of apoptotic process], in Myeloid Cells, Cell Line, Tumor (PMID 31421117)
- 3-methyladenine inhibits the reaction [polyphyllin I results in increased positive regulation of autophagosome assembly], in Myeloid Cells, Cell Line, Tumor (PMID 31421117)
- polyphyllin I results in increased positive regulation of autophagosome assembly, in Myeloid Cells, Cell Line, Tumor (PMID 31421117)
- pyrazolanthrone promotes the reaction [polyphyllin I results in increased positive regulation of autophagosome assembly], in Myeloid Cells, Cell Line, Tumor (PMID 31421117)
- Arsenic Trioxide promotes the reaction [polyphyllin I results in decreased positive regulation of cell population proliferation], in Myeloid Progenitor Cells, Cell Line, Tumor (PMID 26821882)
- Bortezomib promotes the reaction [polyphyllin I results in decreased positive regulation of cell population proliferation], in Myeloid Progenitor Cells, Cell Line, Tumor (PMID 26821882)
- Dexamethasone promotes the reaction [polyphyllin I results in decreased positive regulation of cell population proliferation], in Myeloid Progenitor Cells, Cell Line, Tumor (PMID 26821882)
- Doxorubicin promotes the reaction [polyphyllin I results in decreased positive regulation of cell population proliferation], in Myeloid Progenitor Cells, Cell Line, Tumor (PMID 26821882)
- polyphyllin I results in decreased positive regulation of cell population proliferation, in Myeloid Progenitor Cells, Cell Line, Tumor (PMID 26821882)
- polyphyllin I results in decreased positive regulation of G2/M transition of mitotic cell cycle, in Myeloid Progenitor Cells, Cell Line, Tumor (PMID 26821882)
- polyphyllin I results in decreased positive regulation of protein import into nucleus, in Myeloid Progenitor Cells, Cell Line, Tumor (PMID 26821882)
- [polyphyllin I results in decreased positive regulation of protein import into nucleus] which affects the localization of CTNNB1 protein, in Myeloid Progenitor Cells, Cell Line, Tumor (PMID 26821882)
- 3-methyladenine inhibits the reaction [polyphyllin I results in increased protein lipidation involved in autophagosome assembly], in Myeloid Cells, Cell Line, Tumor (PMID 31421117)
- polyphyllin I results in increased protein lipidation involved in autophagosome assembly, in Myeloid Cells, Cell Line, Tumor (PMID 31421117)
- pyrazolanthrone promotes the reaction [polyphyllin I results in increased protein lipidation involved in autophagosome assembly], in Myeloid Cells, Cell Line, Tumor (PMID 31421117)
- polyphyllin I affects reactive oxygen species metabolic process, in Hep G2 Cells, Intracellular Space (PMID 32208876)
- [polyphyllin I affects reactive oxygen species metabolic process] which results in increased abundance of Reactive Oxygen Species, in Hep G2 Cells, Intracellular Space (PMID 32208876)
- polyphyllin I affects regulation of mitochondrial membrane permeability, in Hep G2 Cells, Mitochondria (PMID 32208876)
- [polyphyllin I affects regulation of mitochondrial membrane permeability] which results in increased release of cytochrome c from mitochondria, in Hep G2 Cells, Mitochondria (PMID 32208876)
- polyphyllin I affects regulation of mitochondrial membrane potential, in Hep G2 Cells, Mitochondria (PMID 32208876)
- polyphyllin I results in increased release of cytochrome c from mitochondria, in Hep G2 Cells, Mitochondria (PMID 32208876)
